NEUROD4: pathway-derived functional interactions
Reactome functional interaction network. Organism: Homo sapiens.

- NEUROD4 is acted on by [expression control] REST, SIN3A.